MNXR189427: all-trans-13,14-dihydroretinol:acceptor 13,14-oxidoreductas

Reaction: AH2 (MNXM1102421) + all-trans-retinol (MNXM1363773) = A (MNXM35) + all-trans-13,14-dihydroretinol (MNXM4441)
Not balanced or not checked.
Compounds:
- AH2 (MNXM1102421; seedM:cpd11610)
- all-trans-retinol (MNXM1363773; chebi:17336), C20H30O, charge 0, SMILES CC1=C(/C=C/C(C)=C/C=C/C(C)=C/CO)C(C)(C)CCC1
- A (MNXM35; chebi:13193), H4*, charge 0, SMILES [H][*]([H])([H])[H]
- all-trans-13,14-dihydroretinol (MNXM4441; chebi:52075), C20H32O, charge 0, SMILES CC1=C(/C=C/C(C)=C/C=C/C(C)CCO)C(C)(C)CCC1
EC numbers: 1.3.99.23 (all-trans-retinol 13,14-reductase)

The same reaction in each source database:
- ModelSEED rxn07195 (all-trans-13,14-dihydroretinol:acceptor 13,14-oxidoreductas; R07163): 13,14-Dihydroretinol + A = Retinol + AH2
